Complex: Ubiquitin ligase complex (BCL10, CARD11, MALT1, TRAF6)
Species: Homo sapiens
Database: CORUM
Description: A small fraction of BCL10 and MALT1 proteins form high molecular weight oligomers. Only these oligomeric forms of BCL10 and MALT1 can activate IkappaB kinase in vitro. The MALT1 oligomers bind to TRAF6, induce TRAF6 oligomerization, and activate the ligase activity of TRAF6 to polyubiquitinate NEMO. These results reveal an oligomerization --> ubiquitination --> phosphorylation cascade that culminates in NF-kappaB activation in T lymphocytes. MALT1 (824 aa) = splice variant/isoform; BCL10 (233 aa) = splice variant/isoform.
Functions: ubiquitin-dependent protein catabolic process; enzyme activator activity; protein ubiquitination; positive regulation of catalytic activity
Cell line: HEK293 cells; HeLa cells; Jurkat cell extract
Purification: coimmunoprecipitation
Reference: PMID 15125833

Subunits (4):
- BCL10 (BCL10 immune signaling adaptor): B-cell lymphoma/leukemia 10
- CARD11 (caspase recruitment domain family member 11): Caspase recruitment domain-containing protein 11
- MALT1 (MALT1 paracaspase): Mucosa-associated lymphoid tissue lymphoma translocation protein 1
- TRAF6 (TNF receptor associated factor 6): TNF receptor-associated factor 6
